Organisms with evidence: Sophora flavescens
Source: MetaCyc

Reaction steps:
1. prenyl diphosphate + (2S)-naringenin => diphosphate + sophoraflavanone B (EC 2.5.1.70)
   enzyme: naringenin 8-dimethylallyltransferase [Sophora flavescens], encoded by N8DT-1 (B1B3P3); cofactors: Mg2+; located in plastid
   enzyme: naringenin 8-dimethylallyltransferase [Sophora flavescens], encoded by N8DT-2 (B1B5P4)
2. sophoraflavanone B + a reduced [NADPH-hemoprotein reductase] + oxygen => leachianone G + an oxidized [NADPH-hemoprotein reductase] + H2O + H+ (EC 1.14.14.142)
   enzyme: 8-dimethylallylnaringenin 2'-hydroxylase, gene not recorded
3. H+ + prenyl diphosphate + leachianone G => diphosphate + sophoraflavanone G (EC 2.5.1.71)
   enzyme: leachianone G 2"-dimethylallyltransferase, gene not recorded; cofactors: Mg2+

Genes (2): N8DT-1, N8DT-2

This is the pathway sophoraflavanone G biosynthesis

Identifier: PWY-6914
Pathway class: Prenylflavonoid Biosynthesis
Expected taxonomic range: Sophora
Expected taxonomic range: Sophora
